Organism: Homo sapiens
Source: UniProt tissue, tissue

Members (6):
CDK5, CDK6, CLSTN1, DYDC1, MYLK, UBXN4

Category: Accumulates